# FMO substrate
KEGG drug group DG03306

Class
- Metabolizing enzyme substrate

Members
- FMO1 substrate
- DG01395  Itopride
- D08094  Itopride (INN)
- D02729  Itopride hydrochloride (JAN)  <JP>
- DG01283  Teneligliptin
- D08616  Teneligliptin (INN)
- D09756  Teneligliptin hydrobromide hydrate (JAN)  <JP>
- D11968  Teneligliptin hydrobromide (JAN)
- D11406  Risdiplam (JAN/USAN/INN)  <JP/US>
- D10897  Teneligliptin and canagliflozin  <JP>
- FMO3 substrate
- DG01395  Itopride
- D08094  Itopride (INN)
- D02729  Itopride hydrochloride (JAN)  <JP>
- DG01283  Teneligliptin
- D08616  Teneligliptin (INN)
- D09756  Teneligliptin hydrobromide hydrate (JAN)  <JP>
- D11968  Teneligliptin hydrobromide (JAN)
- DG00714  Dasatinib
- D03658  Dasatinib (JAN/INN)  <JP>
- D06414  Dasatinib (USAN); Dasatinib hydrate (JAN)  <JP/US>
- D12609  Dasatinib laurylsulfate (USAN)
- DG02968  Fedratinib
- D10630  Fedratinib (USAN/INN)
- D11296  Fedratinib hydrochloride (USAN); Fedratinib hydrochloride hydrate (JAN)  <JP/US>
- D11406  Risdiplam (JAN/USAN/INN)  <JP/US>
- DG00839  Almotriptan
- D02824  Almotriptan (USAN)
- D02825  Almotriptan malate (USP)  <US>
- D10897  Teneligliptin and canagliflozin  <JP>
- Neratinib
- D08950  Neratinib (USAN/INN)
- D10898  Neratinib maleate  <US>
